cinnamoyl-CoA reductase
Rhea reaction RHEA:64652

Enzyme classification: EC 1.2.1.44, cinnamoyl-CoA reductase
Equation: (E)-4-coumaraldehyde + NADP(+) + CoA = (E)-4-coumaroyl-CoA + NADPH + H(+)
Left side:
- (E)-4-coumaraldehyde [4-hydroxycinnamaldehyde]: CHEBI:28353; formula C9H8O2, charge 0; SMILES O=C/C=C/c1ccc(O)cc1
- NADP(+) [NADP(3−)]: CHEBI:58349; formula C21H25N7O17P3, charge -3; SMILES NC(=O)c1ccc[n+]([C@@H]2O[C@H](COP(=O)([O-])OP(=O)([O-])OC[C@H]3O[C@@H](n4cnc5c(N)ncnc54)[C@H](OP(=O)([O-])[O-])[C@@H]3O)[C@@H](O)[C@H]2O)c1
- CoA [coenzyme A(4−)]: CHEBI:57287; formula C21H32N7O16P3S, charge -4; SMILES CC(C)(COP(=O)([O-])OP(=O)([O-])OC[C@H]1O[C@@H](n2cnc3c(N)ncnc32)[C@H](O)[C@@H]1OP(=O)([O-])[O-])[C@@H](O)C(=O)NCCC(=O)NCCS
Right side:
- (E)-4-coumaroyl-CoA [trans-4-coumaroyl-CoA(4−)]: CHEBI:85008; formula C30H38N7O18P3S, charge -4; SMILES CC(C)(COP(=O)([O-])OP(=O)([O-])OC[C@H]1O[C@@H](n2cnc3c(N)ncnc32)[C@H](O)[C@@H]1OP(=O)([O-])[O-])[C@@H](O)C(=O)NCCC(=O)NCCSC(=O)/C=C/c1ccc(O)cc1
- NADPH [NADPH(4−)]: CHEBI:57783; formula C21H26N7O17P3, charge -4; SMILES NC(=O)C1=CN([C@@H]2O[C@H](COP(=O)([O-])OP(=O)([O-])OC[C@H]3O[C@@H](n4cnc5c(N)ncnc54)[C@H](OP(=O)([O-])[O-])[C@@H]3O)[C@@H](O)[C@H]2O)C=CC1
- H(+) [hydron]: CHEBI:15378; formula H, charge 1; SMILES [H+]
Reaction SMILES (left to right): [H]C(=O)/C=C/C1=CC=C(O)C=C1.NC(=O)C1=CC=C[N+]([C@@H]2O[C@H](COP(=O)([O-])OP(=O)([O-])OC[C@H]3O[C@@H](N4C=NC5=C4N=CN=C5N)[C@H](OP(=O)([O-])[O-])[C@@H]3O)[C@@H](O)[C@H]2O)=C1.CC(C)(COP(=O)([O-])OP(=O)([O-])OC[C@H]1O[C@@H](N2C=NC3=C2N=CN=C3N)[C@H](O)[C@@H]1OP(=O)([O-])[O-])[C@@H](O)C(=O)NCCC(=O)NCCS>>CC(C)(COP(=O)([O-])OP(=O)([O-])OC[C@H]1O[C@@H](N2C=NC3=C2N=CN=C3N)[C@H](O)[C@@H]1OP(=O)([O-])[O-])[C@@H](O)C(=O)NCCC(=O)NCCSC(=O)/C=C/C1=CC=C(O)C=C1.NC(=O)C1=CN([C@@H]2O[C@H](COP(=O)([O-])OP(=O)([O-])OC[C@H]3O[C@@H](N4C=NC5=C4N=CN=C5N)[C@H](OP(=O)([O-])[O-])[C@@H]3O)[C@@H](O)[C@H]2O)C=CC1.[H+]
Status: approved, chemically balanced.
Cross-references: MetaCyc RXN-1101; KEGG R01615

Enzymes curated in Swiss-Prot (4 proteins, 2 organisms):
- Medicago truncatula (Barrel medic) (Medicago tribuloides): CCR1, Cinnamoyl-CoA reductase 1 (A0A072VDF2; physiological direction right-to-left; experimental; PMID:20876124); CAD2, Cinnamoyl-CoA reductase CAD2 (G7IYC1; physiological direction left-to-right; experimental; PMID:25217505); CCR2, Cinnamoyl-CoA reductase 2 (G7JEE5; physiological direction right-to-left; experimental; PMID:20876124)
- Petunia hybrida (Petunia): CCR1, Cinnamoyl-CoA reductase 1 (A0A059TC02; physiological direction right-to-left; experimental; PMID:24985707, PMID:25217505)

Literature: PMID:25217505, PMID:20876124
